Organism: Variovorax paradoxus (strain S110)

Member: Bifunctional protein FolD, gene folD (Vapar_2159), UniProt C5CXD8, EC 1.5.1.5, 3.5.4.9
  (6R)-5,10-methylene-5,6,7,8-tetrahydrofolate + NADP(+) = (6R)-5,10-methenyltetrahydrofolate + NADPH [RHEA:22812]
  (6R)-5,10-methenyltetrahydrofolate + H2O = (6R)-10-formyltetrahydrofolate + H(+) [RHEA:23700]
  Function: Catalyzes the oxidation of 5,10-methylenetetrahydrofolate to 5,10-methenyltetrahydrofolate and then the hydrolysis of 5,10-methenyltetrahydrofolate to 10-formyltetrahydrofolate.
  Evidence for the pathway: by sequence model
Member: Serine hydroxymethyltransferase, gene glyA (Vapar_3100), UniProt C5CPY0, EC 2.1.2.1
  (6R)-5,10-methylene-5,6,7,8-tetrahydrofolate + glycine + H2O = (6S)-5,6,7,8-tetrahydrofolate + L-serine [RHEA:15481]
  Cofactors: pyridoxal 5'-phosphate
  Location: Cytoplasm
  Function: Catalyzes the reversible interconversion of serine and glycine with tetrahydrofolate (THF) serving as the one-carbon carrier. This reaction serves as the major source of one-carbon groups required for the biosynthesis of purines, thymidylate, methionine, and other important biomolecules. Also exhibits THF-independent aldolase activity toward beta-hydroxyamino acids, producing glycine and aldehydes, via a retro-aldol mechanism.
  Evidence for the pathway: by sequence model

Pathway: tetrahydrofolate interconversion (one-carbon metabolism) in Variovorax paradoxus (strain S110).
